Relations of Homo sapiens ENDOD1 in Comparative Toxicogenomics Database, through Pathway Commons
Gene-to-gene relations here were derived automatically, often by joining two papers through a shared chemical. They need not mean that one gene acts on the other.

ENDOD1 has its expression controlled by ESR2 [PMID 19059307]; NOG [PMID 27188386]; PIK3CA.
ENDOD1 is affected by 17beta-estradiol [PMID 31614463]; 17beta-hydroxy-5alpha-androstan-3-one [PMID 29581250]; 2,2',4,4'-Tetrabromodiphenyl ether [PMID 31675489]; 2,4,6-tribromophenol [PMID 31675489]; 2,4-dibromophenyl 2,4,6-tribromophenyl ether [PMID 31675489]; 3,3',5,5'-tetrabromobisphenol A [PMID 31675489]; CGP 52608 [PMID 28238834]; Enterolactone [PMID 19167446]; Lactic Acid [PMID 30851411]; N(alpha)-methyl-L-tryptophan [PMID 31054353]; N-methyl-4-phenylpyridinium [PMID 24810058]; Resveratrol [PMID 19167446]; aflatoxin B1 [PMID 22100608, 30157460]; benzo[a]pyrene [PMID 15034205, 22228805, 30157460, 32234424]; bilirubin IXalpha [PMID 20196124]; bisphenol A [PMID 31601247]; cannabidiol [PMID 34122009]; cisplatin [PMID 27392435]; cobalt dichloride [PMID 19320972]; copper(II) sulfate [PMID 19549813]; coumestrol [PMID 19167446]; cyclosporin A [PMID 25562108]; decabromodiphenyl ether [PMID 31675489]; dexamethasone [PMID 12782123]; dorsomorphin [PMID 27188386].
ENDOD1 is affected by doxorubicin [PMID 29803840, 30031762]; entinostat [PMID 27188386]; ethyl methanesulfonate [PMID 23649840]; isoflavones [PMID 17374662]; ivermectin [PMID 32959892]; lead(0) [PMID 28903495]; methyl methanesulfonate [PMID 23649840]; nickel sulfate [PMID 22714537]; niclosamide [PMID 27542212]; paracetamol [PMID 17562736, 21420995, 25458485, 29067470]; phenobarbital [PMID 19159669, 23091169]; phenylmercury acetate [PMID 26272509, 27188386]; pyrvinium [PMID 27542212]; quercetin [PMID 21632981]; raloxifene hydrochloride [PMID 19059307]; rotenone [PMID 29955902, 32937126]; sodium arsenite [PMID 34032870]; sunitinib [PMID 31533062]; tamoxifen [PMID 19059307]; trichostatin A [PMID 24935251]; triclosan [PMID 30510588]; valproic acid [PMID 23179753, 24935251, 28001369, 29154799].
ENDOD1 is in a complex with RORA.